MNXR146878: reaction in the MetaNetX namespace

Reaction: Protein = L-Isoleucyl-tRNA(Ile)
Not balanced or not checked.
Compounds:
- Protein (MNXM733321; keggC:C00017), C4H6N2O3*2, charge 0, SMILES [*][C@H](N)C(=O)N[C@@H]([*])C(=O)O
- L-Isoleucyl-tRNA(Ile) (MNXM741223; keggC:C03127), C26H40N6O17P2*2, charge 0, SMILES [*][C@@H]1O[C@H](CO)[C@@H](OP(=O)(O)OC[C@H]2O[C@@H]([*])[C@H](O)[C@@H]2OP(=O)(O)OC[C@H]2O[C@@H](N3C=NC4=C3N=CN=C4N)[C@H](OC(=O)[C@@H](N)[C@@H](C)CC)[C@@H]2O)[C@H]1O

The same reaction in each source database:
- KEGG R00170: Protein <=> L-Isoleucyl-tRNA(Ile)
